A KEGG ortholog group

Functional classification
- KEGG Orthology (KO) > Brite Hierarchies > Protein families: genetic information processing > DNA repair and recombination proteins
- DNA repair and recombination proteins > Eukaryotic type > SSBR (single strand breaks repair) > NER (nucleotide excision repair) > Other NER factors

This ortholog is elongin-A.
KEGG ortholog K15077
Symbol: ELA1

Genes in model organisms
- Saccharomyces cerevisiae (budding yeast): ELA1
- Arabidopsis thaliana (thale cress): AT2G42780
- Oryza sativa japonica (Japanese rice): 4344764

References
- Ribar B et al. ELA1 and CUL3 are required along with ELC1 for RNA polymerase II polyubiquitylation and degradation in DNA-damaged yeast cells. Mol Cell Biol 27:3211-6 (2007) doi:10.1128/MCB.00091-07
